GYP7 (SGD:S000002393)
Organism: Saccharomyces cerevisiae S288C
Type: Gene Ontology causal activity model

Annotated activities:
- GYP7 has GTPase activator activity; input YPT7; occurs in late endosome [direct assay: PMID 38536036]
- GYP7 acts in regulation of vacuole fusion, non-autophagic [mutant phenotype: PMID 18809726]
- GYP7 acts in vesicle-mediated transport [direct assay: PMID 11118206]
Other statements:
- GYP7 (located in cytoplasm) [high throughput direct assay: PMID 14562095]
- GYP7 (located in cytosol) [high throughput direct assay: PMID 26928762]